Curated chemical-gene interactions, Comparative Toxicogenomics Database
Organism: Rattus norvegicus

The compound results in increased expression of mRNA:
- Aqp7, Fabp4 (PMID 31419397)

The compound results in increased activity of protein:
- Pparg (PMID 31419397)

The compound deficiency results in increased expression of mRNA:
- Ptgs2 (PMID 18481165)

Interactions in context:
- the compound inhibits the reaction [citreoviridin results in decreased phosphorylation of AKT1 protein] (PMID 31419397)
- the compound inhibits the reaction [citreoviridin results in decreased expression of AQP7 mRNA] (PMID 31419397)
- the compound inhibits the reaction [citreoviridin results in increased expression of BAX protein] (PMID 31419397)
- the compound inhibits the reaction [citreoviridin results in decreased expression of BCL2 protein] (PMID 31419397)
- the compound inhibits the reaction [Glycerol results in increased cleavage of CASP1 protein] (PMID 36690085)
- the compound inhibits the reaction [Pentylenetetrazole results in increased expression of CASP3 protein] (PMID 33771525)
- the compound inhibits the reaction [citreoviridin results in increased secretion of [CKM protein binds to CKB protein]] (PMID 31419397)
- the compound inhibits the reaction [Glycerol results in increased secretion of CKM protein] (PMID 36690085)
- [Methionine co-treated with the compound co-treated with Niacinamide co-treated with alpha-Tocopherol co-treated with Zinc] inhibits the reaction [[Isoniazid co-treated with Rifampin co-treated with Ethambutol co-treated with Pyrazinamide] results in increased expression of CYP2C23 mRNA] (PMID 27919644)
- [Methionine co-treated with the compound co-treated with Niacinamide co-treated with alpha-Tocopherol co-treated with Zinc] inhibits the reaction [[Isoniazid co-treated with Rifampin co-treated with Ethambutol co-treated with Pyrazinamide] results in increased activity of CYP2E1 protein] (PMID 27919644)
- [Methionine co-treated with the compound co-treated with Niacinamide co-treated with alpha-Tocopherol co-treated with Zinc] inhibits the reaction [[Isoniazid co-treated with Rifampin co-treated with Ethambutol co-treated with Pyrazinamide] results in increased expression of CYP2E1 mRNA] (PMID 27919644)
- [Methionine co-treated with the compound co-treated with Niacinamide co-treated with alpha-Tocopherol co-treated with Zinc] inhibits the reaction [[Isoniazid co-treated with Rifampin co-treated with Ethambutol co-treated with Pyrazinamide] results in increased expression of CYP3A2 mRNA] (PMID 27919644)
- the compound inhibits the reaction [citreoviridin results in decreased expression of FABP4 mRNA] (PMID 31419397)
- the compound inhibits the reaction [Glycerol results in increased cleavage of GSDMD protein] (PMID 36690085)
- the compound inhibits the reaction [Glycerol results in increased cleavage of IL1B protein] (PMID 36690085)
- the compound inhibits the reaction [citreoviridin results in increased expression of MAP1LC3B protein modified form] (PMID 31419397)
- the compound inhibits the reaction [Glycerol results in increased expression of MYC protein] (PMID 36690085)
- the compound inhibits the reaction [Glycerol results in increased expression of NLRP3 protein] (PMID 36690085)
- the compound inhibits the reaction [citreoviridin results in decreased activity of PPARG protein] (PMID 31419397)
- [the compound deficiency results in increased expression of PTGS2 mRNA] which results in increased expression of Dinoprostone (PMID 18481165)
- the compound inhibits the reaction [citreoviridin results in decreased expression of SQSTM1 protein] (PMID 31419397)
- the compound inhibits the reaction [Glycerol results in increased expression of TLR4 protein] (PMID 36690085)
- the compound inhibits the reaction [Glycerol results in increased expression of TNF protein] (PMID 36690085)
- the compound inhibits the reaction [citreoviridin results in increased secretion of TNNT2 protein] (PMID 31419397)

Effects on cell and tissue processes:
- the compound inhibits the reaction [Glycerol results in decreased antioxidant activity], in Kidney (PMID 36690085)
- [Methionine co-treated with the compound co-treated with Niacinamide co-treated with alpha-Tocopherol co-treated with Zinc] inhibits the reaction [[Isoniazid co-treated with Rifampin co-treated with Ethambutol co-treated with Pyrazinamide] results in increased cellular response to DNA damage stimulus], in Testis, Cell Nucleus (PMID 27919644)
- the compound inhibits the reaction [[Pentylenetetrazole affects cGMP metabolic process] which results in increased abundance of Cyclic GMP], in Hippocampus (PMID 33771525)
- the compound inhibits the reaction [[Pentylenetetrazole affects cGMP metabolic process] which results in increased abundance of Cyclic GMP], in Cerebral Cortex (PMID 33771525)
- the compound inhibits the reaction [[Pentylenetetrazole results in increased detection of oxidative stress] which results in increased abundance of 8-Hydroxy-2'-Deoxyguanosine], in Cerebral Cortex (PMID 33771525)
- the compound inhibits the reaction [[Pentylenetetrazole results in increased detection of oxidative stress] which results in increased abundance of 8-Hydroxy-2'-Deoxyguanosine], in Hippocampus (PMID 33771525)
- [Methionine co-treated with the compound co-treated with Niacinamide co-treated with alpha-Tocopherol co-treated with Zinc] inhibits the reaction [[Isoniazid co-treated with Rifampin co-treated with Ethambutol co-treated with Pyrazinamide] results in decreased glutathione biosynthetic process], in Testis (PMID 27919644)
- [[Selenium deficiency co-treated with T-2 Toxin] affects heterocycle metabolic process] which results in decreased abundance of the compound, in Heart (PMID 38796086)
- [Methionine co-treated with the compound co-treated with Niacinamide co-treated with alpha-Tocopherol co-treated with Zinc] inhibits the reaction [[Isoniazid co-treated with Rifampin co-treated with Ethambutol co-treated with Pyrazinamide] results in increased lipid catabolic process], in Testis (PMID 27919644)
- the compound inhibits the reaction [Glycerol results in increased lipid catabolic process], in Kidney (PMID 36690085)
- the compound inhibits the reaction [Lead results in increased membrane lipid catabolic process], in Liver (PMID 10928693)
- the compound inhibits the reaction [Lead results in increased membrane lipid catabolic process], in Kidney (PMID 10928693)
- [Methionine co-treated with the compound co-treated with Niacinamide co-treated with alpha-Tocopherol co-treated with Zinc] inhibits the reaction [[Isoniazid co-treated with Rifampin co-treated with Ethambutol co-treated with Pyrazinamide] results in decreased negative regulation of mitotic cell cycle], in Testis, Spermatogonia (PMID 27919644)
- the compound inhibits the reaction [[Pentylenetetrazole affects nitric oxide metabolic process] which results in increased abundance of Nitric Oxide], in Cerebral Cortex (PMID 33771525)
- the compound inhibits the reaction [[Pentylenetetrazole affects nitric oxide metabolic process] which results in increased abundance of Nitric Oxide], in Hippocampus (PMID 33771525)
- the compound inhibits the reaction [citreoviridin results in increased positive regulation of apoptotic DNA fragmentation], in Myocytes, Cardiac, Cell Line (PMID 31419397)
- the compound inhibits the reaction [citreoviridin results in increased positive regulation of autophagosome assembly], in Myocytes, Cardiac, Cell Line (PMID 31419397)
- [Cisplatin affects regulation of metabolic process] which results in decreased abundance of the compound, in Kidney (PMID 31926187)
- [Methionine co-treated with the compound co-treated with Niacinamide co-treated with alpha-Tocopherol co-treated with Zinc] inhibits the reaction [[Isoniazid co-treated with Rifampin co-treated with Ethambutol co-treated with Pyrazinamide] results in decreased spermatogenesis], in Testis, Spermatocytes (PMID 27919644)
- [Methionine co-treated with the compound co-treated with Niacinamide co-treated with alpha-Tocopherol co-treated with Zinc] inhibits the reaction [[Isoniazid co-treated with Rifampin co-treated with Ethambutol co-treated with Pyrazinamide] results in decreased superoxide dismutase activity], in Testis (PMID 27919644)

Compound: Thiamine (MeSH D013831)
